1-(9Z,12Z-octadecadienoyl)-sn-glycero-3-phospho-(1'-sn-glycerol) (cpd25203) in ModelSEED biochemistry

formula C24H44O9P, charge -1, mass 508.0; SMILES CCCCC/C=C\C/C=C\CCCCCCCC(=O)OC[C@@H](O)COP(=O)([O-])OC[C@@H](O)CO; InChIKey VEEHTGYBVMTAAF-RFFZIGDUSA-M

Synonyms: 1-18:2-lysoPG; 1-18:2-lysophosphatidylglycerol; 1-linoleoyl-sn-glycero-3-phospho-(1'-sn-glycerol)

MetaCyc CPD-8366

Formed in:
- H2O [inside] + ATP [inside] + 1-(9Z,12Z-octadecadienoyl)-sn-glycero-3-phospho-(1'-sn-glycerol) [inside] => ADP [inside] + Phosphate [inside] + H+ [inside] + 1-(9Z,12Z-octadecadienoyl)-sn-glycero-3-phospho-(1'-sn-glycerol) [outside] (rxn18294, EC 3.6.3.1)